# Validoxylamine A 7'-phosphate
KEGG compound C21219

[Properties]
Formula: C14H26NO11P
Exact mass: 415.1243
Mol weight: 415.33

[Reactions]
Validamine 7-phosphate + NDP-1-epi-valienol <=> Validoxylamine A 7'-phosphate + NDP (R11239, EC 2.5.1.135)
Validoxylamine A 7'-phosphate + H2O <=> Validoxylamine A + Orthophosphate (R11240, EC 3.1.3.101)
GDP-valienol + Validamine 7-phosphate <=> Validoxylamine A 7'-phosphate + GDP (R11497, EC 2.5.1.135)

[Pathways]
Acarbose and validamycin biosynthesis (map00525)
Metabolic pathways (map01100)
Biosynthesis of secondary metabolites (map01110)

[Modules]
Validamycin A biosynthesis, sedoheptulopyranose-7P => validamycin A (M00815)

[Cross-references]
PubChem: 315431334
PDB-CCD: VDO[PDBj]
